MNXR191612: preaspyridone A hydroxylase

Reaction: NAD(P) + 14-hydroxypreaspyridone A + H2O = preaspyridone A + NAD(P)H + O2
Not balanced or not checked.

The same reaction in each source database:
- ModelSEED rxn41557 (preaspyridone A hydroxylase): O2 + H+ + NADH-P-OR-NOP + preaspyridone A = H2O + NAD-P-OR-NOP + 14-hydroxypreaspyridone A
